MNXR109991: reaction in the MetaNetX namespace

Reaction: GDP + Type II B antigen = nLc5Cer + GDP-L-fucose
Not balanced or not checked.
Compounds:
- GDP (MNXM1103287; keggG:G10620)
- Type II B antigen (MNXM736102; keggG:G00052)
- nLc5Cer (MNXM64809; hmdb:HMDB0062506), C52H92N2O28, charge 0, SMILES CCCCCCCCCCCCCC=C[C@@H](O)[C@H](CO[C@@H]1O[C@H](CO)[C@@H](O[C@@H]2O[C@H](CO)[C@H](O)[C@H](O[C@@H]3O[C@H](CO)[C@@H](O[C@@H]4O[C@H](CO)[C@H](O)[C@H](O[C@H]5O[C@H](CO)[C@H](O)[C@H](O)[C@H]5O)[C@H]4O)[C@H](O)[C@H]3N=C(C)O)[C@H]2O)[C@H](O)[C@H]1O)N=C(C)O
- GDP-L-fucose (MNXM731357; keggG:G10615)
EC numbers: 2.4.1.-

The same reaction in each source database:
- KEGG R06027: GDP-L-fucose + IV3Gala-nLc4-Cer <=> GDP + Type II B antigen
